L-malate degradation II

Organism: Homo sapiens
Source: HumanCyc (gene list; steps from MetaCyc)

Reactions in order:
1. (S)-malate + NAD+ => pyruvate + CO2 + NADH (EC 1.1.1.38; 1.1.1.39-RXN)

Genes (3): ME1, ME2, ME3

Identifier: PWY-7686
Synonyms: (S)--malate degradation II
Pathway class: (S)-Malate Degradation
Linked pathways: pyruvate -> pyruvate decarboxylation to acetyl CoA I
Expected taxonomic range: Opisthokonta; Bacteria
